MNXR206563: reaction in the MetaNetX namespace

Reaction: adenosine 3',5'-bisphosphate (MNXM1103458) + Lactosylceramide sulfate (MNXM1581293) = 3'-phosphoadenylyl sulfate (MNXM1104555) + Lactosylceramide (d18:1/12:0) (MNXM1370435)
Not balanced or not checked.
Compounds:
- adenosine 3',5'-bisphosphate (MNXM1103458; chebi:58343), C10H11N5O10P2, charge -4, SMILES NC1=NC=NC2=C1N=CN2[C@@H]1O[C@H](COP(=O)([O-])[O-])[C@@H](OP(=O)([O-])[O-])[C@H]1O
- Lactosylceramide sulfate (MNXM1581293; vmhM:C03405), C46H85NO17S, charge -2, SMILES CCCCCCCCC=CCCCCCCCC([O-])=NC(COC1OC(O)C(OC2OC(O)C(O)C(O)C2O)C(O)C1O)C(O)C=CCCCCCCCCCCCCC.O=S(=O)([O-])O
- 3'-phosphoadenylyl sulfate (MNXM1104555; chebi:58339), C10H11N5O13P2S, charge -4, SMILES NC1=NC=NC2=C1N=CN2[C@@H]1O[C@H](COP(=O)([O-])OS(=O)(=O)[O-])[C@@H](OP(=O)([O-])[O-])[C@H]1O
- Lactosylceramide (d18:1/12:0) (MNXM1370435; chebi:89446), C42H79NO13, charge 0, SMILES CCCCCCCCCCCCC/C=C/[C@@H](O)[C@H](CO[C@@H]1O[C@H](CO)[C@@H](O[C@@H]2O[C@H](CO)[C@H](O)[C@H](O)[C@H]2O)[C@H](O)C1O)NC(=O)CCCCCCCCCCC

The same reaction in each source database:
- VMH RE2722C: Phosphoadenosine phosphosulfate + beta-D-Galactosyl-1,4-beta-D-glucosylceramide => adenosine 3,5-bismonophosphate(4-) + Lactosylceramide sulfate
